EC 2.7.11.31: [hydroxymethylglutaryl-CoA reductase (NADPH)] kinase (BRENDA) (part 5 of 9)
Activators (+) in Homo sapiens: 1-methyl-4-phenylpyridinium (activates AMPK in SH-SY5Y cells. Increases phosphorylation level at Thr172 in the active site of AMPKalpha. AMPK is activated during the progression of cell death mediated by 1-methyl-4-pyridinium) [Choi 2010]; 5-aminoimidazole-4-carboxamide-1-beta-D-ribofuranoside (AICAR, increases AMPK activity) [Zou 2008]; LKB1, a serine-threonine kinase of 433 amino acids, which contains both a kinase domain and a nuclear localization signal in its N-terminal region, phosphorylates the T-loop of AMPK [Zou 2008]; (+)-simvastatin (LKB1 is required for statin-dependent AMPK activation. Transfection of LKB1-expressing plasmid is required for statin-induced AMPK activation in A-549 and HeLa S3 cell lines deficient in endogenous LKB1) [Choi 2008]; PKC-zeta (is required for statin-induced LKB1 nucleus export and AMPK activation in HUVEC cells) [Choi 2008]; 5-aminoimidazole-4-carboxamide riboside (AICAR, its activation of AMPK is abolished by preincubation with dipyridamole or 5-iodotubercidin) [Qin 2008]; hydrogen peroxide (sublethal oxidative stress inhibits retinal pigment epithelium cell phagocytosis and activates AMPK. 0.5 mM hydrogen peroxide dramatically activates AMPKalpha, reaches the peak within 15 min, and declines 1 h later. Thr172 phosphorylation of catalytic subunit AMPKalpha is required for AMPKalpha activation) [Qin 2008]; IFNgamma (activates AMPK by phosphorylation of Thr172, independent of intracellular energy (ATP) levels. Phosphatidylinositol 3'-kinase inhibition by LY294002 partially prevents IFNgamma-induced activation of AMPK) [Scharl 2009]; metformin (anti-diabetic agent, stimulates AMPK in the liver and in the muscle) [Kola 2008]; O2 (hypoxia leads to time-dependent AMPK activation in ATII cells. Maximal activation of AMPK after 10 min of 1.5% O2 exposure, whereas 3% O2 activates AMPK in a similar but slower manner. AMPK levels return to the baseline after 30 min of hypoxia exposure. Hypoxia-generated mitochondrial reactive oxygen species leads to the activation of the AMPK alpha1 isoform at Thr172. Hypoxia fails to activate AMPK in mitochondrion-deficient rho0-A549 cells) [Gusarova 2009]; puerarin (stimulates AMPK, puerarin down-regulated MDR1 expression via nuclear factor kappa-B and cAMP-responsive element transcriptional activity-dependent up-regulation of AMPK in MCF-7/adr cells) [Hien 2010]; 5-aminoimidazole-4-carboxamide ribonucleoside (AICAR, has a proapoptotic effect in neuroblastoma cells. AICAR does not significantly change AMPK activity after prolonged exposure (48 h), when its apoptotic effect becomes evident) [Spasic 2009]
Activators (+) in Homo sapiens: 24-hydroxyursolic acid (from the leaves of Diospyros kaki, strongly activates AMPK, inhibits cell proliferation) [Khanal 2010]; 5-aminoimidazole-4-carboxamide ribonucleoside (AICAR, AMPK activator, inhibits Tat-induced HIV-1 transactivation) [Zhang 2009b]; resveratrol (reverses Tat-mediated reduction in AMPK activation and downstream acetyl-CoA carboxylase activation, inhibits Tat-induced HIV-1 transactivation) [Zhang 2009b]; A769662 (A769662 selectively activates beta1-containing AMPK isoforms) [Rajamohan 2016]; AMP (the alpha2-subunit-containing enzyme complexes are more readily activated by AMP than alpha1-complexes) [Rajamohan 2016]; all three nucleotides AMP, ADP and ATP can bind to sites 1 and 3 with similar affinities. Phosphorylation of Thr172/Thr174 of the alpha subunit activates the enzyme isozymes [Rajamohan 2016]; activation of the enzyme by phosphorylation [Yu 2016]; 5-aminoimidazole-4-carboxamide ribonucleotide (i.e. AICAR, activation of AMPK in isolated perfused proximal renal tubules by AICAR) [Alesutan 2011]; ischemia stimulates the AMP-activated protein kinase (AMPK) [Alesutan 2011]; AMP (an allosteric activator for AMPK heterotrimeric complex (alpha2beta2gamma3)) [Rajamohan 2010]; small molecule activator thienopyridone A-769662 has no ativating effect on AMPK heterotrimeric complex (alpha2beta2gamma3) [Rajamohan 2010]; 5-aminoimidazole-4-carboxamide ribonucleotide [Singh 2020]; GSK621 (specific isoform AMPKalpha activator) [Singh 2020]
Inhibitors (-) in Homo sapiens: Protein phosphatase [Beg 1984b]; insulin-resistance caused by high levels of D-glucose in the cell decreases the enzyme activity [Zang 2004]; compound C (i.e. dorsomorphin or 6-[4-(2-piperidin-1-yl-ethoxy)-phenyl]-3-pyridin-4-yl-pyrrazolo[1,5-a]-pyrimidine) [Li 2008]; compound C (i.e. 6-[4-(2-piperidin-1-ylethoxy)-phenyl]-3-pyridin-4-yl-pyrrazolo[1,5-a]-pyrimidine, a cell-permeable pyrrazolopyrimidine compound that can act as a reversible and ATP competitive inhibitor of AMPK) [Witczak 2008]; dexamethasone (decreases in AMPK activity in treated adipocytes. The inhibitory effect of dexamethasone on AMPK activity is antagonized by co-administration of metformin at 0.01 mM, which increases AMPK activity to 224% compared with dexamethasone treatment alone) [Christ-Crain 2008]; glucocorticoid (treatment inhibits AMPK activity in rat adipose tissue and heart, while stimulating it in the liver and hypothalamus, similar to activity in vitro in the primary adipose and hypothalamic cells) [Christ-Crain 2008]; activating phosphorylation of AMPK at Thr172 of the alpha-subunit, e.g. by CaMKKbeta or LBK1, inhibiting dephosphorylation by phosphatase PP2C [Hardie 2008]; physiological effects of AMPK activation and inhibition, mechanism, overview [Caligiuri 2008]; compound C (i.e. AMPKi or 6-[4-(2-piperidin-1-yl-ethoxy)-phenyl]-3-pyridin-4-yl-pyrrazolo[1,5-a]-pyrimidine, a specific inhibitor of AMPK, largely impairs the activation of p38 MAPK upon UV radiation) [Cao 2008]; activation of p38 in response to UV or H2O2 is inhibited in AMPKalpha siRNA-treated HaCaT cells, EGFR inhibitor PD 153035 and AG 1478 inhibit UV-induced AMPK and LKB1 activation [Cao 2008]; compound C [Miyamoto 2008, Han 2009, Alesutan 2011, Singh 2020]; when glycogen becomes depleted, the glycogen-bound pool of AMPK becomes inhibited due to binding to alpha1-6-linked branch points exposed by the action of phosphorylase and/or debranching enzyme [McBride 2009]; 6-[4-(2-piperidin-1-yl-ethoxy)-phenyl]-3-pyridin-4-yl-pyrrazolo[1,5-a]-pyrimidine (compound C, potent AMPK inhibitor, inhibition results in an increase in 1-methyl-4-pyridinium-induced cell death. Prevents the AMPK activation by 1-methyl-4-pyridinium and stimulates 1-methyl-4-pyridinium-induced cell death) [Choi 2010]; protein phosphatase 2A (PP2A) and protein phosphatase 2C (PP2C) inactivate the active and phosphorylated form of AMPK in cell-free assays. Dephosphorylation of AMPK by PP2Calpha is inhibited by 5'-AMP [Zou 2008]
Inhibitors (-) in Homo sapiens: 6-[4-(2-piperidin-1-yl-ethoxy)-phenyl]-3-pyridin-4-yl-pyrrazolo[1,5-a]-pyrimidine (compound C, inhibition of AMPK prevents at 0.05 mM, in part, the IFNgamma-induced decrease in transepithelial electrical resistance, the increased epithelial permeability, the decreased transepithelial electrical resistance, and the decrease in occludin and zonula occludens-1 caused by IFNgamma treatment of T84 cells) [Scharl 2009]; SOCS3, an inhibitor of leptin-STAT3 signalling, inhibits leptin activation of AMPK in primary myotubes [Kola 2008]; 6-[4-(2-piperidin-1-yl-ethoxy)-phenyl]-3-pyridin-4-yl-pyrrazolo[1,5-a]-pyrimidine (compound C, hypoxia-induced PKCzeta translocation to the plasma membrane and phosphorylation at Thr410 is prevented by pharmacological inhibition of AMPK) [Gusarova 2009]; overexpression of reactive oxygen species scavenger catalase prevents hypoxia-induced AMPK activation [Gusarova 2009]; 6-[4-(2-piperidin-1-yl-ethoxy)-phenyl]-3-pyridin-4-yl-pyrrazolo[1,5-a]-pyrimidine (compound C, AMPK inhibitor, reduces puerarin-induced suppression of MDR1 expression) [Hien 2010]; 6-[4-(2-piperidin-1-yl-ethoxy)-phenyl]-3-pyridin-4-yl-pyrrazolo[1,5-a]-pyrimidine (compound C, potentiates Tat-induced HIV-1 transactivation) [Zhang 2009b]; a significant reduction in AMPK activation and downstream acetyl-CoA carboxylase activation in response to viral Tat protein treatment. Knockdown of SIRT1 by siRNA potentiates Tat-mediated reduction in AMPK activation and downstream acetyl-CoA carboxylase activation. Knockdown of AMPK by siRNA potentiates Tat-induced HIV-1 transactivation [Zhang 2009b]; nicotinamide (SIRT1 inhibitor, potentiates Tat-mediated reduction in AMPK activation and downstream acetyl-CoA carboxylase activation. Potentiates Tat-induced HIV-1 transactivation) [Zhang 2009b]; compound C (a specific inhibitor of AMPK) [Sano 2013]
KM in Homo sapiens: theMichaelis-Menten enzyme kinetics and allosteric modulation of six recombinant AMPK isoforms, alpha1beta1gamma1, alpha1beta2gamma1, alpha1beta2gamma3, alpha2beta1gamma1, alpha2beta2gamma,1 and alpha2beta2gamma3 using known activators, A769662 and AMP. The alpha1-containing complexes exhibit higher specific activities and lower Km values for peptide substrate biotin-GGHMRSAMSGLHLVKRR-NH2 (SAMS) compared with alpha2-complexes. Binding affinities of AMP, ADP and ATP using surface plasmon resonance techniques, all three nucleotides AMP, ADP and ATP can bind to sites 1 and 3 with similar affinities, allosteric regulation [Rajamohan 2016]; 0.02604 mM for ATP (pH 7.5, 30°C, enzyme construct alpha1beta1gamma1) [Rajamohan 2016]; 0.02667 mM for biotin-GGHMRSAMSGLHLVKRR-NH2 (pH 7.5, 30°C, enzyme construct alpha1beta1gamma1) [Rajamohan 2016]; 0.03135 mM for ATP (pH 7.5, 30°C, enzyme construct alpha2beta1gamma1) [Rajamohan 2016]; 0.03207 mM for biotin-GGHMRSAMSGLHLVKRR-NH2 (pH 7.5, 30°C, enzyme construct alpha1beta1gamma1) [Rajamohan 2016]; 0.03731 mM for biotin-GGHMRSAMSGLHLVKRR-NH2 (pH 7.5, 30°C, enzyme construct alpha1beta1gamma1) [Rajamohan 2016]; 0.04506 mM for ATP (pH 7.5, 30°C, enzyme construct alpha1beta2gamma1) [Rajamohan 2016]; 0.04797 mM for ATP (pH 7.5, 30°C, enzyme construct alpha2beta2gamma1) [Rajamohan 2016]; 0.08003 mM for biotin-GGHMRSAMSGLHLVKRR-NH2 (pH 7.5, 30°C, enzyme construct alpha1beta1gamma1) [Rajamohan 2016]; 0.1076 mM for biotin-GGHMRSAMSGLHLVKRR-NH2 (pH 7.5, 30°C, enzyme construct alpha1beta1gamma1) [Rajamohan 2016]; 0.1214 mM for biotin-GGHMRSAMSGLHLVKRR-NH2 (pH 7.5, 30°C, enzyme construct alpha1beta1gamma1) [Rajamohan 2016]; 0.3329 mM for ATP (pH 7.5, 30°C, enzyme construct alpha1beta2gamma3) [Rajamohan 2016]; 0.4168 mM for ATP (pH 7.5, 30°C, enzyme construct alpha2beta2gamma3) [Rajamohan 2016]
Specific activity in Homo sapiens: proteasome activity in fibroblasts, overview [Viana 2008]
Function in Homo sapiens: metabolism (plays an important role in the regulation of both lipid and glucose metabolism. Direct link between AMPK activation and fatty acid metabolism. Has the potential of ameliorating insulin resistance and improving glucose homeostasis. A gain-of-function mutation in the gene encoding AMPK gamma3-subunit is reported to confer beneficial effects on muscle fuel metabolism) [Hegarty 2009]; malfunction (mutations in the gamma2 and gamma3 subunits result in glycogen storage disease. Ten point mutations in gamma2 are associated with a glycogen storage cardiomyopathy and ventricular pre-excitation) [Oakhill 2009]; metabolism (is a key regulator of cellular and whole-body energy homeostasis that co-ordinates metabolic pathways in order to balance nutrient supply with energy demand) [Oakhill 2009]; physiological function (role of AMPK is that it monitors cellular energy status by sensing the relative cellular concentrations of AMP and ATP. The beta-subunits of AMPK contain a glycogen-binding domain, which is a regulatory domain that allows AMPK to act as a sensor of the status of cellular reserves of energy in the form of glycogen. The pool of AMPK that is bound to the glycogen particle is in an active state when glycogen particles are fully synthesized, causing phosphorylation of glycogen synthase at site 2 and providing a feedback inhibition of further extension of the outer chains of glycogen) [McBride 2009]; physiological function (activation of AMPK may prevent neuronal cell death and play a role as a survival factor in Parkinson's disease. Overexpression of AMPK increases cell viability after exposure to 1-methyl-4-pyridinium in SH-SY5Y cells) [Choi 2010]; physiological function (AMPK is required for proper cell division and faithful chromosomal segregation during mitosis. Active form of the alpha-catalytic AMPK subunit (P-AMPKalpha-Thr172), but not its total form (AMPKalpha), transiently associates with several mitotic structures including centrosomes, spindle poles, the central spindle midzone and the midbody throughout all of the mitotic stages and cytokinesis in human cancer-derived epithelial cells) [Vazquez-Martin 2009]; physiological function (AMPK may play an important role in protecting endothelial cells against adverse effects of sustained hyperglycaemia, such as alterations in fatty acid metabolism, impaired Akt activation by insulin, increased caspase 3 activity and apoptosis. It may modulate endothelial cell energy supply. The AMPK-acetyl CoA carboxylase-malonyl CoA-carnitine palmitoyl-transferase 1 mechanism for regulating long-chain fatty acid oxidation, similar to that of muscle, operates in the endothelial cell and is regulated by AMPK under physiological conditions. One way to deal with endothelial lipotoxicity is to promote free fatty acid oxidation and ameliorate lipid accumulation in endothelial cells, which can be achieved by activating endothelial AMPK. AMPK inhibits fatty acid-induced increases in NF-kappaB transactivation in cultured human umbilical vein endothelial cells) [Zou 2008]
Function in Homo sapiens: malfunction (AMPK gamma2 mutations are associated with hypertrophic cardiomyopathy) [Li 2010]; physiological function (AMPK activation inhibits TNFa-stimulated leukocyte adhesion to aortic endothelial cells and ICAM-1 mediated migration of lymphocytes across primary microvascular endothelial cells) [Li 2010]; physiological function (AMPK activation during oxidative stress may switch retinal pigment epithelium cells to a self-protected status. Alpha2 but not alpha1 AMPK is involved in retinal pigment epithelium cell phagocytosis and activation of alpha2 AMPK contributes to the inhibition of retinal pigment epithelium cell phagocytosis by oxidative stress) [Qin 2008]; physiological function (role for AMPK, in concert with other signals induced by IFNgamma, in mediating reduced epithelial barrier function in a cell model of chronic intestinal inflammation) [Scharl 2009]; physiological function (activation of AMPK alpha is necessary for hypoxia-induced AMPK-PKCzeta binding in alveolar epithelial cells. Overexpression of a dominant-negative AMPK alpha subunit construct prevents hypoxia-induced endocytosis of Na,K-ATPase, hypoxia-induced PKCzeta translocation to the plasma membrane and phosphorylation at Thr410) [Gusarova 2009]; malfunction (the absence of functional AMPK may consequently cause a failure of distinct signaling pathways in red bood cells) [Thali 2010]; physiological function (AMPK is a metabolic stress-sensing kinase with important functions for red blood cell survival. Identification of putative AMPK targets in hemoglobin-depleted lysates of erythrocytes, including metabolic enzymes, cytoskeletal proteins and enzymes involved in the oxidative stress response, cloning and recombinant expression. AMPK aids the function of red blood cells) [Thali 2010]; malfunction (stabilization of MAPO1 occurs in AMPKalpha-knockdown cells even without N-methyl-N-nitrosourea treatment. Knockdown of the Flcn and Ampkalpha genes by specific siRNAs significantly suppresses an apoptotic response to N-methyl-N-nitrosourea) [Sano 2013]; physiological function (AMPK is a cellular energy sensor that negatively regulates cell growth and proliferation. MAPO1, identified as a component involved in the induction of apoptosis, is stabilized by interaction with AMP-activated protein kinase (AMPK) and folliculin (FLCN). AMPK is activated during the process of O6-methylguanine-induced apoptosis and this activation is dependent on MAPO1 and folliculin. It is likely that the kinase activity of AMPK is involved in the degradation of MAPO1) [Sano 2013]
Function in Homo sapiens: alpha1-subunit containing AMPK isoforms possess higher basal activity and are less sensitive to desphosphorylation by phosphatases compared with alpha2-subunit containing heterotrimers. The alpha2-subunit-containing complexes are more readily activated by AMP than alpha1-complexes. Enzymatic activity, phosphatase sensitivity and kinetics of alpha1- and alpha2-containing AMPK isoforms, differential effect of activators, overview [Rajamohan 2016]; physiological function (AMP-activated protein kinase (AMPK) is a serine/threonine protein kinase that serves as a pleotropic regulator of whole body energy homoeostasis. The enzyme is allosterically regulated, kinetic analysis, overview. Binding of activator AMP to the gamma-subunit allows a small regulatory segment of the alpha-subunit (alpha2 residues 365-371) called the alpha-hook or alpha-RIM2 to directly interact with bound AMP and create an allosteric conformational change at the catalytic active site. As a consequence, the phosphorylated alpha-Thr172/174 can be protected from dephosphorylation by phosphatases and sustain its kinase activity for an extended period) [Rajamohan 2016]; physiological function (AMP-activated protein kinase (AMPK) is a serine/threonine protein kinase that is essential in regulating energy metabolism in all eukaryotic cells) [Yu 2016]; physiological function (ischemia stimulates the AMP-activated protein kinase (AMPK), a serine/threonine kinase, sensing energy depletion and stimulating several cellular mechanisms to enhance energy production and to limit energy utilization. AMPK downregulates the epithelial Na+ channel ENaC mediated by the ubiquitin ligase Nedd4-2. AMPK regulates the heterotetrameric K+-channel KCNQ1/KCNE1. Wild-type and constitutively active AMPK significantly reduce KCNQ1/KCNE1-mediated currents and reduce KCNQ1 abundance in the cell membrane of transfected Xenopus laevis oocytes, overview. AMPK decreased the KCNQ1 protein abundance in the cell membrane via ubiquitin ligase Nedd4-2) [Alesutan 2011]; physiological function (AMP-activated protein kinase (AMPK) is an energy-sensing serine/threonine protein kinase that plays a central role in whole-body energy homeostasis. The muscle-specific AMPK heterotrimeric complex (alpha2beta2gamma3) is involved in glucose and fat metabolism in skeletal muscle) [Rajamohan 2010]; malfunction (enzyme ablation increases Zika virus replication and reduces innate antiviral responses) [Singh 2020]; physiological function (the enzyme has an antiviral effect on Zika virus replication. The anti-Zika virus effect of enzyme signaling in endothelial cells is mediated by reduction of viral-induced glycolysis and enhanced innate antiviral responses) [Singh 2020]
Expression in Homo sapiens: down-regulated (alpha1 and alpha2 AMPK siRNAs selectively suppress AMPKalpha1 and AMPKalpha2 protein, respectively. AMPKalpha1 and AMPKalpha2 proteins are reduced to 6 and 1% of respective controls. Combined treatment with both alpha1 and alpha2 AMPK siRNAs lead to 66 and 92% reduction of AMPKalpha1 and AMPKalpha2 protein, respectively) [Qin 2008]; up-regulated (AMPKalpha1 repression causes a 37% compensational increase in AMPKalpha2 protein) [Qin 2008]; down-regulated (siRNA knockdown of AMPK, which ameliorates the IFNgamma-induced increase in epithelial permeability and decrease in transepithelial electrical resistance) [Scharl 2009]
Localisation in Homo sapiens: cytoplasm [Wang 2002]; cytosol [Beg 1984b, Crawford 2005]; microsome [Beg 1984b]; differential localization patterns of AMPKalpha 1 and AMPKalpha2 [Witczak 2008]; centrosome (at prophase, P-AMPKalpha-Thr172 associates with the two asters of microtubules that begin to nucleate from mature centrosomes. Overlapping localization of P-AMPKalpha-Thr172 with the mitotic centrosomal Aurora-A kinase on the microtubules near the spindle poles in metaphase and in early anaphase. Localization of P-AMPKalpha-Thr172 at the central spindle and midbody persists during the furrowing process and at the completion of telophase. P-AMPKalpha-Thr172 localization at centrosomes requires dynamic microtubules) [Vazquez-Martin 2009]; membrane [Alesutan 2011]
Source tissue in Homo sapiens: heart [Stapleton 1996, Hopkins 2003, Christ-Crain 2008, Hardie 2008, Alesutan 2011]; liver [Stapleton 1996, Beg 1984b, Winder 1999, Zang 2004, Crawford 2005, Witczak 2008, Christ-Crain 2008, Caligiuri 2008, Kola 2008, Alesutan 2011]; skeletal muscle [Stapleton 1996, Winder 1999, Zang 2004, Witczak 2008, Christ-Crain 2008, Irrcher 2008, Hegarty 2009, Alesutan 2011]; RKO cell [Wang 2002]; fibroblast [Wang 2003, Viana 2008]; IDH4 cell [Wang 2003]; IMR-90 cell [Wang 2003]; WI-38 cell [Wang 2003]; pancreas [Winder 1999]; aorta [Morrow 2003, Boyle 2008]; aorta endothelium [Morrow 2003]; endothelium [Morrow 2003]; Hep-G2 cell (hepatoma cell line) [Zang 2004]; lung [Crawford 2005]; KB cell (oral epidermoid carcinoma cell line) [Browne 2004]; endothelial progenitor cell (from cord blood) [Li 2008]; myotube (primary) [McGee 2008]; skeletal muscle (different isozymes in muscles by different combinations of subunits, i.e. alpha1/beta2/gamma1, alpha2/beta2/gamma1, and alpha2/beta2/gamma3, overview) [Osler 2008]; adipose tissue [Christ-Crain 2008]; cardiac muscle [Christ-Crain 2008]; cell culture (primary hypothalamic or adipose cells) [Christ-Crain 2008]; Hep-G2 cell [Christ-Crain 2008]; hepatoma cell [Christ-Crain 2008]; hypothalamus [Christ-Crain 2008]; adipocyte [Hardie 2008]; hepatic stellate cell [Caligiuri 2008]; endothelial cell (human umbilical vein endothelial cell, HUVEC) [Boyle 2008]; HeLa cell (HeLa cells stably expressing wild type LKB1 or a kinase-inactive mutant LKB1) [Boyle 2008]; cell culture [Cao 2008]; HaCaT cell [Cao 2008]; keratinocyte [Cao 2008]; skin fibroblast [Cao 2008]; heart (healthy and ischemic) [Han 2009]; HeLa cell [Han 2009, Sano 2013]; HL-60 cell [Han 2009]; MCF-7 cell [Han 2009]; MDA-MB-231 cell [Han 2009]; commercial preparation [Irrcher 2008]; muscle (strip) [Hegarty 2009]; myocyte [Hegarty 2009]; myotube (L6 myotubes and primary myotubes) [Hegarty 2009]; muscle [McBride 2009, Zou 2008, Kola 2008]; SH-SY5Y cell [Choi 2010]; A-431 cell [Vazquez-Martin 2009]; endothelial cell [Zou 2008, Li 2010]; HUVEC cell [Zou 2008, Choi 2008, Singh 2020]; pericyte [Zou 2008]; retina [Zou 2008]; A-549 cell [Choi 2008]; HeLa-S3 cell [Choi 2008]; ARPE-19 cell [Qin 2008]; retinal pigment epithelium (alpha1 AMPK is the dominant isoform) [Qin 2008]; T-84 cell (intestinal epithelial cell) [Scharl 2009]; myotube [Kola 2008]; alveolar epithelium [Gusarova 2009]; ATII cell [Gusarova 2009]; MCF-7/adr cell [Hien 2010]; neuroblastoma cell [Spasic 2009]
Source tissue in Homo sapiens: HT-29 cell [Khanal 2010]; erythrocyte [Thali 2010]; epithelium [Alesutan 2011]; renal proximal tubule [Alesutan 2011]; skeletal muscle (in human skeletal muscle, the alpha2beta2gamma3 complexes constitutes the majority of AMPK heterotrimers) [Rajamohan 2010]; retinal microvascular endothelial cell (HRvEC cell) [Singh 2020]
Post-translational modification in Homo sapiens: phosphoprotein (the enzyme is phosphorylated at Thr172 of its alpha-subunit, phosphorylation activates the enzyme, metformin increases the enzyme phosphorylation) [Zang 2004]; phosphoprotein (AMPKalpha needs to be activated by phosphorylation on Thr172) [Witczak 2008]; phosphoprotein (the enzyme is activated by phosphorylation at Thr172 in the alpha subunit activation T-loop) [McGee 2008]; phosphoprotein (activating phosphorylation of AMPK at Thr172 of the alpha-subunit, e.g. by CaMKKbeta or LBK1, dephosphorylation by phosphatase PP2C) [Hardie 2008]; phosphoprotein (activation of AMPK requires phosphorylation at Thr172 by an AMPK kinases, e.g. LKB1 and Ca2+/calmodulin-dependent kinase kinase, CaMKK) [Boyle 2008]; phosphoprotein (UV and H2O2 induce AMPK activation through Thr172 phosphorylation) [Cao 2008]; phosphoprotein (phosphorylation at alpha1-Thr172 by CaMKKbeta, and at alpha1-Ser485, beta1-Ser108, and beta1-Ser182 in Sf21 cells, determination of phosphorylation sites by mass spectrometry, phosphorylation also by LKB1, overview) [Iseli 2008]; phosphoprotein (8-chloro-cAMP and no 5-aminoimidazole-4-carboxamide-1-beta-D-ribonucleoside induce AMPK phosphorylation) [Han 2009]; phosphoprotein (phosphorylation of AMPK at Thr172 of the alpha-subunit inducd by 5-aminoimidazole-4-carboxamide-1-beta-D-ribonucleoside) [Irrcher 2008]; phosphoprotein (autophosphorylation of 5'-AMP-activated protein kinase catalytic subunit alpha-1) [Thali 2010]; phosphoprotein (phosphorylation of Thr172/Thr174 of the alpha subunit activates the enzyme isozymes) [Rajamohan 2016]; phosphoprotein (activation of the enzyme by phosphorylation of Thr172 of the alpha subunit. Thr172 is the only site phosphorylated by its upstream kinase, liver kinase B1, and the phosphorylation dramatically increases the kinase activity of the catalytic domain/alpha-subunit. Phosphorylation of AMPK alpha1 on Thr172 by LKB1/Ste20-related adaptor (STRAD)/mouse protein 25(MO25) complex. Top-down mass spectrometric analysis, overview. Ser18 and Ser22 in the His-tag region as well as Thr196 (equivalent to Thr172 in the unmodified enzyme) in the sequence of the AMPK catalytic domain are the three phosphorylation sites) [Yu 2016]; phosphoprotein (Zika virus infection results in a decrease in AMPKalpha phosphorylation at Thr172) [Singh 2020]

References:
[Stapleton 1996] Stapleton, D.; Mitchelhill, K.I.; Gao, G.; Widmer, J.; Michell, B.J.; Teh, T.; House, C.M.; Fernandez, C.S.; Cox, T.; Witters, L.A.; Kemp, B.E. Mammalian AMP-activated protein kinase subfamily (1996), J. Biol. Chem., 271, 611-614.
[Wang 2002] Wang, W.; Fan, J.; Yang, X.; Furer-Galban, S.; Lopez de Silanes, I.; von Kobbe, C.; Guo, J.; Georas, S.N.; Foufelle, F.; Hardie, D.G.; Carling, D.; Gorospe, M. AMP-activated kinase regulates cytoplasmic HuR (2002), Mol. Cell. Biol., 22, 3425-3436.
[Hopkins 2003] Hopkins, T.A.; Dyck, J.R.B.; Lopaschuk, G.D. AMP-activated protein kinase regulation of fatty acid oxidation in the ischaemic heart (2003), Biochem. Soc. Trans., 31, 207-212.
[Wang 2003] Wang, W.; Yang, X.; Lopez de Silanes, I.; Carling, D.; Gorospe, M. Increased AMP:ATP ratio and AMP-activated protein kinase activity during cellular senescence linked to reduced HuR function (2003), J. Biol. Chem., 278, 27016-27023.
[Beg 1984b] Beg, Z.H.; Stonik, J.A.; Brewer, B. Human hepatic 3-hydroxy-3-methylglutaryl coenzyme A reductase: evidence for the regulation of enzymic activity by a bicyclic phosphorylation cascade (1984), Biochem. Biophys. Res. Commun., 119, 488-498.
[Winder 1999] Winder, W.W.; Hardie, D.G. AMP-activated protein kinase, a metabolic master switch: possible roles in type 2 diabetes (1999), Am. J. Physiol., 277, E1-10.
[Morrow 2003] Morrow, V.A.; Foufelle, F.; Connell, J.M.; Petrie, J.R.; Gould, G.W.; Salt, I.P. Direct activation of AMP-activated protein kinase stimulates nitric-oxide synthesis in human aortic endothelial cells (2003), J. Biol. Chem., 278, 31629-31639.
[Zang 2004] Zang, M.; Zuccollo, A.; Hou, X.; Nagata, D.; Walsh, K.; Herscovitz, H.; Brecher, P.; Ruderman, N.B.; Cohen, R.A. AMP-activated protein kinase is required for the lipid-lowering effect of metformin in insulin-resistant human HepG2 cells (2004), J. Biol. Chem., 279, 47898-47905.
[Crawford 2005] Crawford, R.M.; Treharne, K.J.; Best, O.G.; Muimo, R.; Riemen, C.E.; Mehta, A A novel physical and functional association between nucleoside diphosphate kinase A and AMP-activated protein kinase alpha1 in liver and lung (2005), Biochem. J., 392, 201-209.
[Browne 2004] Browne, G.J.; Finn, S.G.; Proud, C.G. Stimulation of the AMP-activated protein kinase leads to activation of eukaryotic elongation factor 2 kinase and to its phosphorylation at a novel site, serine 398 (2004), J. Biol. Chem., 279, 12220-12231.
[Li 2008] Li, X.; Han, Y.; Pang, W.; Li, C.; Xie, X.; Shyy, J.Y.; Zhu, Y. AMP-activated protein kinase promotes the differentiation of endothelial progenitor cells (2008), Arterioscler. Thromb. Vasc. Biol., 28, 1789-1795.
[Viana 2008] Viana, R.; Aguado, C.; Esteban, I.; Moreno, D.; Viollet, B.; Knecht, E.; Sanz, P. Role of AMP-activated protein kinase in autophagy and proteasome function (2008), Biochem. Biophys. Res. Commun., 369, 964-968.
[Witczak 2008] Witczak, C.A.; Sharoff, C.G.; Goodyear, L.J. AMP-activated protein kinase in skeletal muscle: from structure and localization to its role as a master regulator of cellular metabolism (2008), Cell. Mol. Life Sci., 65, 3737-3755.
[McGee 2008] McGee, S.L.; van Denderen, B.J.; Howlett, K.F.; Mollica, J.; Schertzer, J.D.; Kemp, B.E.; Hargreaves, M. AMP-activated protein kinase regulates GLUT4 transcription by phosphorylating histone deacetylase 5 (2008), Diabetes, 57, 860-867.
[Osler 2008] Osler, M.E.; Zierath, J.R. Adenosine 5-monophosphate-activated protein kinase regulation of fatty acid oxidation in skeletal muscle (2008), Endocrinology, 149, 935-941.
[Christ-Crain 2008] Christ-Crain, M.; Kola, B.; Lolli, F.; Fekete, C.; Seboek, D.; Wittmann, G.; Feltrin, D.; Igreja, S.C.; Ajodha, S.; Harvey-White, J.; Kunos, G.; Mueller, B.; Pralong, F.; Aubert, G.; Arnaldi, G.; Giacchetti, G.; Boscaro, M.; Grossman, A.B.; Korbonits, M. AMP-activated protein kinase mediates glucocorticoid-induced metabolic changes: a novel mechanism in Cushings syndrome (2008), FASEB J., 22, 1672-1683.
[Hardie 2008] Hardie, D.G. Role of AMP-activated protein kinase in the metabolic syndrome and in heart disease (2008), FEBS Lett., 582, 81-89.
[Caligiuri 2008] Caligiuri, A.; Bertolani, C.; Guerra, C.T.; Aleffi, S.; Galastri, S.; Trappoliere, M.; Vizzutti, F.; Gelmini, S.; Laffi, G.; Pinzani, M.; Marra, F. Adenosine monophosphate-activated protein kinase modulates the activated phenotype of hepatic stellate cells (2008), Hepatology, 47, 668-676.
[Boyle 2008] Boyle, J.G.; Logan, P.J.; Ewart, M.; Reihill, J.A.; Ritchie, S.A.; Connell, J.M.; Cleland, S.J.; Salt, I.P. Rosiglitazone stimulates nitric oxide synthesis in human aortic endothelial cells via AMP-activated protein kinase (2008), J. Biol. Chem., 283, 11210-11217.
[Cao 2008] Cao, C.; Lu, S.; Kivlin, R.; Wallin, B.; Card, E.; Bagdasarian, A.; Tamakloe, T.; Chu, W.M.; Guan, K.L.; Wan, Y. AMP-activated protein kinase contributes to UV- and H2O2-induced apoptosis in human skin keratinocytes (2008), J. Biol. Chem., 283, 28897-28908.
[Miyamoto 2008] Miyamoto, T.; Oshiro, N.; Yoshino, K.; Nakashima, A.; Eguchi, S.; Takahashi, M.; Ono, Y.; Kikkawa, U.; Yonezawa, K. AMP-activated protein kinase phosphorylates Golgi-specific brefeldin A resistance factor 1 at Thr1337 to induce disassembly of Golgi apparatus (2008), J. Biol. Chem., 283, 4430-4438.
[Iseli 2008] Iseli, T.J.; Oakhill, J.S.; Bailey, M.F.; Wee, S.; Walter, M.; van Denderen, B.J.; Castelli, L.A.; Katsis, F.; Witters, L.A.; Stapleton, D.; Macaulay, S.L.; Michell, B.J.; Kemp, B.E. AMP-activated protein kinase subunit interactions: beta1:gamma1 association requires beta1 Thr-263 and Tyr-267 (2008), J. Biol. Chem., 283, 4799-4807.
[Han 2009] Han, J.H.; Ahn, Y.H.; Choi, K.Y.; Hong, S.H. Involvement of AMP-activated protein kinase and p38 mitogen-activated protein kinase in 8-Cl-cAMP-induced growth inhibition (2009), J. Cell. Physiol., 218, 104-112.
[Irrcher 2008] Irrcher, I.; Ljubicic, V.; Kirwan, A.F.; Hood, D.A. AMP-activated protein kinase-regulated activation of the PGC-1alpha promoter in skeletal muscle cells (2008), PLoS ONE, 3, e3614.
[Hegarty 2009] Hegarty, B.D.; Turner, N.; Cooney, G.J.; Kraegen, E.W. Insulin resistance and fuel homeostasis: the role of AMP-activated protein kinase (2009), Acta Physiol. (Oxf.), 196, 129-145.
[Oakhill 2009] Oakhill, J.S.; Scott, J.W.; Kemp, B.E. Structure and function of AMP-activated protein kinase (2009), Acta Physiol. (Oxf.), 196, 3-14.
[McBride 2009] McBride, A.; Hardie, D.G. AMP-activated protein kinase--a sensor of glycogen as well as AMP and ATP? (2009), Acta Physiol. (Oxf.), 196, 99-113.
[Choi 2010] Choi, J.S.; Park, C.; Jeong, J.W. AMP-activated protein kinase is activated in Parkinsons disease models mediated by 1-methyl-4-phenyl-1,2,3,6-tetrahydropyridine (2010), Biochem. Biophys. Res. Commun., 391, 147-151.
[Vazquez-Martin 2009] Vazquez-Martin, A.; Oliveras-Ferraros, C.; Menendez, J.A. The active form of the metabolic sensor: AMP-activated protein kinase (AMPK) directly binds the mitotic apparatus and travels from centrosomes to the spindle midzone during mitosis and cytokinesis (2009), Cell Cycle, 8, 2385-2398.
[Zou 2008] Zou, M.H.; Wu, Y. AMP-activated protein kinase activation as a strategy for protecting vascular endothelial function (2008), Clin. Exp. Pharmacol. Physiol., 35, 535-545.
[Li 2010] Li, C.; Keaney, J.F. AMP-activated protein kinase: a stress-responsive kinase with implications for cardiovascular disease (2010), Curr. Opin. Pharmacol., 10, 111-115.
[Choi 2008] Choi, H.C.; Song, P.; Xie, Z.; Wu, Y.; Xu, J.; Zhang, M.; Dong, Y.; Wang, S.; Lau, K.; Zou, M.H. Reactive nitrogen species is required for the activation of the AMP-activated protein kinase by statin in vivo (2008), J. Biol. Chem., 283, 20186-20197.
[Qin 2008] Qin, S.; De Vries, G.W. alpha2 But not alpha1 AMP-activated protein kinase mediates oxidative stress-induced inhibition of retinal pigment epithelium cell phagocytosis of photoreceptor outer segments (2008), J. Biol. Chem., 283, 6744-6751.
[Scharl 2009] Scharl, M.; Paul, G.; Barrett, K.E.; McCole, D.F. AMP-activated protein kinase mediates the interferon-gamma-induced decrease in intestinal epithelial barrier function (2009), J. Biol. Chem., 284, 27952-27963.
[Kola 2008] Kola, B. Role of AMP-activated protein kinase in the control of appetite (2008), J. Neuroendocrinol., 20, 942-951.
[Gusarova 2009] Gusarova, G.A.; Dada, L.A.; Kelly, A.M.; Brodie, C.; Witters, L.A.; Chandel, N.S.; Sznajder, J.I. Alpha1-AMP-activated protein kinase regulates hypoxia-induced Na,K-ATPase endocytosis via direct phosphorylation of protein kinase C zeta (2009), Mol. Cell. Biol., 29, 3455-3464.
[Hien 2010] Hien, T.T.; Kim, H.G.; Han, E.H.; Kang, K.W.; Jeong, H.G. Molecular mechanism of suppression of MDR1 by puerarin from Pueraria lobata via NF-kappaB pathway and cAMP-responsive element transcriptional activity-dependent up-regulation of AMP-activated protein kinase in breast cancer MCF-7/adr cells (2010), Mol. Nutr. Food Res., 54, 918-928.
[Spasic 2009] Spasic, M.R.; Callaerts, P.; Norga, K.K. AMP-activated protein kinase (AMPK) molecular crossroad for metabolic control and survival of neurons (2009), Neuroscientist, 15, 309-316.
[Khanal 2010] Khanal, P.; Oh, W.K.; Thuong, P.T.; Cho, S.D.; Choi, H.S. 24-hydroxyursolic acid from the leaves of the Diospyros kaki (Persimmon) induces apoptosis by activation of AMP-activated protein kinase (2010), Planta Med., 76, 689-693.
[Zhang 2009b] Zhang, H.S.; Wu, M.R. SIRT1 regulates Tat-induced HIV-1 transactivation through activating AMP-activated protein kinase (2009), Virus Res., 146, 51-57.
[Thali 2010] Thali, R.F.; Tuerk, R.D.; Scholz, R.; Yoho-Auchli, Y.; Brunisholz, R.A.; Neumann, D. Novel candidate substrates of AMP-activated protein kinase identified in red blood cell lysates (2010), Biochem. Biophys. Res. Commun., 398, 296-301.
[Sano 2013] Sano, S.; Sakagami, R.; Sekiguchi, M.; Hidaka, M. Stabilization of MAPO1 by specific binding with folliculin and AMP-activated protein kinase in O6-methylguanine-induced apoptosis (2013), Biochem. Biophys. Res. Commun., 430, 810-815.
[Rajamohan 2016] Rajamohan, F.; Reyes, A.R.; Frisbie, R.K.; Hoth, L.R.; Sahasrabudhe, P.; Magyar, R.; Landro, J.A.; Withka, J.M.; Caspers, N.L.; Calabrese, M.F.; Ward, J.; Kurumbail, R.G. Probing the enzyme kinetics, allosteric modulation and activation of alpha1- and alpha2-subunit-containing AMP-activated protein kinase (AMPK) heterotrimeric complexes by pharmacological and physiological activators (2016), Biochem. J., 473, 581-592.
[Yu 2016] Yu, D.; Peng, Y.; Ayaz-Guner, S.; Gregorich, Z.R.; Ge, Y. Comprehensive characterization of AMP-activated protein kinase catalytic domain by top-down mass spectrometry (2016), J. Am. Soc. Mass Spectrom., 27, 220-232.
[Alesutan 2011] Alesutan, I.; Foeller, M.; Sopjani, M.; Dermaku-Sopjani, M.; Zelenak, C.; Froehlich, H.; Velic, A.; Fraser, S.; Kemp, B.E.; Seebohm, G.; Voelkl, H.; Lang, F. Inhibition of the heterotetrameric K+ channel KCNQ1/KCNE1 by the AMP-activated protein kinase (2011), Mol. Membr. Biol., 28, 79-89.
[Rajamohan 2010] Rajamohan, F.; Harris, M.S.; Frisbie, R.K.; Hoth, L.R.; Geoghegan, K.F.; Valentine, J.J.; Reyes, A.R.; Landro, J.A.; Qiu, X.; Kurumbail, R.G. Escherichia coli expression, purification and characterization of functional full-length recombinant alpha2beta2gamma3 heterotrimeric complex of human AMP-activated protein kinase (2010), Protein Expr. Purif., 73, 189-197.
[Singh 2020] Singh, S.; Singh, P.K.; Suhail, H.; Arumugaswami, V.; Pellett, P.E.; Giri, S.; Kumar, A. Adenosine monophosphate-activated protein kinase restricts Zika virus replication in endothelial cells by potentiating innate antiviral responses and inhibiting glycolysis (2020), J. Immunol., 204, 1810-1824 .